Caption: Fungal l-methionine biosynthesis pathway. Cys3p EC 4.4.1.1 cystathionine-γ-lyase; Cys4p EC 4.2.1.22 cystathionine-β-synthase; Met2p EC 2.3.1.31 homoserine O-acetyltransferase; Met6p EC 2.1.1.13 methionine synthase; Met17p EC 2.5.1.49, EC 2.5.1.47 bifunctional O-acetyl-l-homoserine/O-acetyl-l-serine sulfhydrolase; Sah1p EC 3.3.1.1 adenosylhomocysteinase; Sam1p, Sam2p EC 2.5.1.6 methionine adenosyltransferase; Str2p EC/2.5.1.48 cystathionine-γ-synthase; Str3p EC 4.4.1.8 cystathionine-β-lyase. Adapted from (Caspi et al. )
Paper: Molecular targets for antifungals in amino acid and protein biosynthetic pathways. Aleksandra Kuplińska, et al. Amino Acids. 2021;53(7):961-991. PMC8241756, F3
Pathway figure: Molecular targets for antifungals in amino acid and protein biosynthetic pathways
